# fetal.lung
Organism: Homo sapiens
Source: TFcensus, tissue

Members (33):
1. ATF3, ATF5, CCR7, ELF3, EPAS1, ERG, ETS2, ETV5, FOXF1, FOXF2, GATA6, HEY1, HIF3A, HOXA5, ID1, IFI16, MAFF, MECOM, MEIS1, MEOX2, NFIB, NFIL3, NKX2-1, PLAGL1, SNAI2, SOX4, TBX2, TCF21, TSC22D3, ZNF22, ZNF266, ZNF451, ZNF532